Pathway: thiamine diphosphate biosynthesis
Organism: Synechococcus sp. (strain CC9902)

Class: Cofactor biosynthesis

Member: Phosphomethylpyrimidine synthase, gene thiC (Syncc9902_0167), UniProt Q3B0I6, EC 4.1.99.17
  5-amino-1-(5-phospho-beta-D-ribosyl)imidazole + S-adenosyl-L-methionine = 4-amino-2-methyl-5-(phosphooxymethyl)pyrimidine + CO + 5'-deoxyadenosine + formate + L-methionine + 3 H(+) [RHEA:24840]
  Cofactors: [4Fe-4S] cluster
  Function: Catalyzes the synthesis of the hydroxymethylpyrimidine phosphate (HMP-P) moiety of thiamine from aminoimidazole ribotide (AIR) in a radical S-adenosyl-L-methionine (SAM)-dependent reaction.
  Evidence for the pathway: by sequence model
Member: Thiazole synthase, gene thiG (Syncc9902_0051), UniProt Q3B0V2, EC 2.8.1.10
  [ThiS sulfur-carrier protein]-C-terminal-Gly-aminoethanethioate + 2-iminoacetate + 1-deoxy-D-xylulose 5-phosphate = [ThiS sulfur-carrier protein]-C-terminal Gly-Gly + 2-[(2R,5Z)-2-carboxy-4-methylthiazol-5(2H)-ylidene]ethyl phosphate + 2 H2O + H(+) [RHEA:26297]
  Location: Cytoplasm
  Evidence for the pathway: by sequence model
